# mmu-miR-297b-5p

Organism: Mus musculus
Source: miRTarBase
Content: experimentally tested microRNA to target interactions; genes are those of the organism named

Repressed targets with strong evidence (1):
- Mllt3 (myeloid/lymphoid or mixed-lineage leukemia; translocated to, 3): Luciferase reporter assay, qRT-PCR, Western blot (site AUCUAUUUAUUACCACAUACAG, AUCUAUUUAUUACGAGAUACAG); PMID 22448917

Weak evidence from HITS-CLIP, PMID 19536157 (7):
Alkbh1 D630045J12Rik Ncam1 Pcdh17 Rorb Slc22a8 Vps37a

Weak evidence from HITS-CLIP, PMID 21258322 (17):
- Brat1 (BRCA1-associated ATM activator 1)
- Ccdc127 (coiled-coil domain containing 127)
- Cpne3 (copine III)
- Kcnip3 (Kv channel interacting protein 3, calsenilin)
- Mylk4 (myosin light chain kinase family, member 4)
- Nbeal1 (neurobeachin like 1)
- Pstpip2 (proline-serine-threonine phosphatase-interacting protein 2)
- Rab3c (RAB3C, member RAS oncogene family)
- Rab9b (RAB9B, member RAS oncogene family)
- Rgs8 (regulator of G-protein signaling 8)
- Sema6a (sema domain, transmembrane domain (TM), and cytoplasmic domain, (semaphorin) 6A)
- Sike1 (suppressor of IKBKE 1)
- Slc5a8 (solute carrier family 5 (iodide transporter), member 8)
- Snap25 (synaptosomal-associated protein 25)
- St18 (suppression of tumorigenicity 18)
- Vps33b (vacuolar protein sorting 33B)
- Zfp92 (zinc finger protein 92)

Weak evidence from HITS-CLIP, PMID 23142080 (7):
- Fblim1 (filamin binding LIM protein 1)
- Slamf1 (signaling lymphocytic activation molecule family member 1)
- Ceacam20 (CEA cell adhesion molecule 20)
- Ubxn2b (UBX domain protein 2B)
- Vdr (vitamin D (1,25-dihydroxyvitamin D3) receptor)
- Nrxn1 (neurexin I)
- Gnb4 (guanine nucleotide binding protein (G protein), beta 4)

Weak evidence from HITS-CLIP, PMID 23597149 (28):
- Abcc9 (ATP-binding cassette, sub-family C member 9)
- Asb7 (ankyrin repeat and SOCS box-containing 7)
- Camk1d (calcium/calmodulin-dependent protein kinase ID)
- Casp8 (caspase 8)
- Cdh12 (cadherin 12)
- Cnih3 (cornichon family AMPA receptor auxiliary protein 3)
- Cox15 (cytochrome c oxidase assembly protein 15)
- Dnaaf5 (dynein, axonemal assembly factor 5)
- Egfl6 (EGF-like-domain, multiple 6)
- Fbrs (fibrosin)
- Gatc (glutamyl-tRNA amidotransferase subunit C)
- Gm5464 (predicted gene 5464)
- Has2 (hyaluronan synthase 2)
- Iglon5 (IgLON family member 5)
- Il18r1 (interleukin 18 receptor 1)
- Lin7a (lin-7 homolog A, crumbs cell polarity complex component)
- Lrrn4cl (LRRN4 C-terminal like)
- Nsd3 (nuclear receptor binding SET domain protein 3)
- Nwd1 (NACHT and WD repeat domain containing 1)
- Rfx3 (regulatory factor X, 3 (influences HLA class II expression))
- Rpusd2 (RNA pseudouridylate synthase domain containing 2)
- Six4 (sine oculis-related homeobox 4)
- Ski (ski proto-oncogene)
- Slc1a2 (solute carrier family 1 (glial high affinity glutamate transporter), member 2)
- Slc6a6 (solute carrier family 6 (neurotransmitter transporter, taurine), member 6)
- Tmco1 (transmembrane and coiled-coil domains 1)
- Unc5d (unc-5 netrin receptor D)
- Xrcc3 (X-ray repair complementing 3)

Weak evidence from HITS-CLIP, PMID 25083871 (51):
Acmsd, Aplnr, Atosb, B3gnt2, Bltp3b, Ccl28, Ccpg1, Cd28, Clec2h, Cpne9, Ddx6, Dnm3, Ehbp1l1, Eif2s1, Ell2, Eno2, Etv3, Gabpb2, Gabrb2, Gcnt4, Gfod1, Gnaq, Gpatch11, Hecw1, Htr1f,
Htr3b, Il21, Lcorl, Lrrc40, Mfap3l, Neu1, Nrf1, Nsd2, Nxpe3, Prr11, Ptprk, Slc12a2, Slc15a5, Slc24a2, Tbc1d24, Tmem26, Tnfsf15, Tsc22d3, Txlnb, Ubn2, Uqcc4, Xiap, Zbtb39, Zc3h12a, Zeb2,
Zfp729a
